Handling Uncertainty in Dynamic Models: The Pentose Phosphate Pathway in Trypanosoma brucei
Handling Uncertainty in Dynamic Models: The Pentose Phosphate Pathway in Trypanosoma brucei . Eduard J. Kerkhoven, et al. PLoS Comput Biol. 2013 Dec;9(12):e1003371. PMC3854711, Figure 1

(A) Detailed scheme of the modeled metabolic pathways. The numbered arrows correspond to reactions from . Extensions to the original model of glycolysis are indicated by colored shapes. Boundary metabolites are in bold, glycosomal Rib-5-P is a boundary metabolite in model C and D. (B) Schematic overview of the different models, each consisting of a unique combination of the colored modules described in (A) and . Model C and D can alternatively utilize fructose (model Cfru and Dfru), but this branch is switched off unless specifically mentioned.
